# chaperone CupA5 probable pili assembly chaperone (cupA5, PA2132)

Organism: Pseudomonas aeruginosa PAO1
Location: Periplasmic
General function: protein folding, movement of cell or subcellular component, pilus organization, chaperone-mediated protein folding, cell wall organization, pathogenesis, cellular response to oxygen levels

## Gene Ontology
Component: outer membrane-bounded periplasmic space
Process: protein folding; movement of cell or subcellular component; pilus organization; chaperone-mediated protein folding; cell wall organization; pathogenesis; cellular response to oxygen levels